Kinetic measurements of one enzymatic reaction
Rhodococcus rhodochrous: haloalkane dehalogenase (EC 3.8.1.5).
  forward direction; recombinant; pH 9.4, 30 °C; kcat 2.7 s^-1, kcat/Km(1-Bromopropane) 4500 M^-1 s^-1, Km(1-Bromopropane) 0.0006 M

Reaction: H2O + 1-Bromopropane <-> Br- + 1-Propanol (SABIO-RK)
MetaNetX Reaction: MNXR133321